EC 4.1.1.115: indoleacetate decarboxylase (BRENDA)

Liu, D.; Wei, Y.; Liu, X.; Zhou, Y.; Jiang, L.; Yin, J.; Wang, F.; Hu, Y.; Nanjaraj Urs, A.N.; Liu, Y.; Ang, E.L.; Zhao, S.; Zhao, H.; Zhang, Y. Indoleacetate decarboxylase is a glycyl radical enzyme catalysing the formation of malodorant skatole (2018), Nat. Commun., 9, 4224 .
Organisms: Clostridium scatologenes, Tractidigestivibacter scatoligenes
Protein: A0A0E3M8P3 [Clostridium scatologenes]; AUL39_03420 (A0A100YXA1) [Tractidigestivibacter scatoligenes]
Natural substrates and products: (1H-indol-3-yl)acetate -> skatole + CO2 [Tractidigestivibacter scatoligenes, Clostridium scatologenes]; no substrates: phenylacetate or p-hydroxyphenylacetate [Tractidigestivibacter scatoligenes, Clostridium scatologenes]
KM: 0.358 mM for (1H-indol-3-yl)acetate (pH 7.5, 30°C) [Clostridium scatologenes]; 0.37 mM for (1H-indol-3-yl)acetate (pH 7.5, 30°C) [Tractidigestivibacter scatoligenes]
kcat: 2 s-1 for (1H-indol-3-yl)acetate (pH 7.5, 30°C) [Tractidigestivibacter scatoligenes]; 130 s-1 for (1H-indol-3-yl)acetate (pH 7.5, 30°C) [Clostridium scatologenes]
Function: physiological function (indoleacetate decarboxylase is an O2-sensitive glycyl radical enzyme catalysing the decarboxylation of indoleacetate to form skatole as the terminal step of tryptophan fermentation in certain anaerobic bacteria) [Tractidigestivibacter scatoligenes, Clostridium scatologenes]
Crystal structure: homology modeling of structure and docking of the indoleacetate substrate [Tractidigestivibacter scatoligenes]
Names used: AUL39_03420 [Tractidigestivibacter scatoligenes]; CSCA_1772 [Clostridium scatologenes]